Lipoprotein biosynthesis (signal peptide cleavage) in Staphylococcus carnosus (strain TM300)

Class: Protein modification

Member: Lipoprotein signal peptidase, gene lspA (Sca_0810), UniProt Q59835, EC 3.4.23.36
  Release of signal peptides from bacterial membrane prolipoproteins. Hydrolyzes -Xaa-Yaa-Zaa-|-(S,diacylglyceryl)Cys-, in which Xaa is hydrophobic (preferably Leu), and Yaa (Ala or Ser) and Zaa (Gly or Ala) have small, neutral side chains.
  Location: Cell membrane; Multi-pass membrane protein
  Evidence for the pathway: by sequence model
